Slc6a2 (MGI:MGI:1270850)
GO-CAM causal activity model. Organism: Mus musculus.

Annotated activities:
- Slc6a2 acts causally upstream of or within norepinephrine uptake [PMID 16024787]
- Slc6a2 acts causally upstream of or within response to pain [PMID 11805341]
- Slc6a2 acts causally upstream of or within neurotransmitter transport [PMID 11805341]
- Slc6a2 has monoamine transmembrane transporter activity [PMID 16024787]